Pathway: glycerophospholipid metabolism
Organism: Methanococcus vannielii (strain ATCC 35089 / DSM 1224 / JCM 13029 / OCM 148 / SB)

Class: Membrane lipid metabolism

Member: Digeranylgeranylglyceryl phosphate synthase, gene Mevan_0977, UniProt A6UQV8, EC 2.5.1.42
  sn-3-O-(geranylgeranyl)glycerol 1-phosphate + (2E,6E,10E)-geranylgeranyl diphosphate = 2,3-bis-O-(geranylgeranyl)-sn-glycerol 1-phosphate + diphosphate [RHEA:18109]
  Cofactors: Mg(2+)
  Location: Cell membrane; Multi-pass membrane protein
  Function: Prenyltransferase that catalyzes the transfer of the geranylgeranyl moiety of geranylgeranyl diphosphate (GGPP) to the C2 hydroxyl of (S)-3-O-geranylgeranylglyceryl phosphate (GGGP). This reaction is the second ether-bond-formation step in the biosynthesis of archaeal membrane lipids.
  Evidence for the pathway: by sequence model
Member: Geranylgeranylglyceryl phosphate synthase, gene Mevan_1213, UniProt A6URI9, EC 2.5.1.41
  sn-glycerol 1-phosphate + (2E,6E,10E)-geranylgeranyl diphosphate = sn-3-O-(geranylgeranyl)glycerol 1-phosphate + diphosphate [RHEA:23404]
  Cofactors: Mg(2+)
  Location: Cytoplasm
  Function: Prenyltransferase that catalyzes the transfer of the geranylgeranyl moiety of geranylgeranyl diphosphate (GGPP) to the C3 hydroxyl of sn-glycerol-1-phosphate (G1P). This reaction is the first ether-bond-formation step in the biosynthesis of archaeal membrane lipids.
  Evidence for the pathway: by sequence model
Member: Digeranylgeranylglycerophospholipid reductase, gene Mevan_1375, UniProt A6US00, EC 1.3.-.-
  a 2,3-bis-O-(geranylgeranyl)-sn-glycerol 1-phospholipid + 8 AH2 => a 2,3-bis-O-phytanyl-sn-glycerol 1-phospholipid + 8 A [RHEA:64376]
  2,3-bis-O-(geranylgeranyl)-sn-glycerol 1-phosphate + 8 AH2 => 2,3-bis-O-(phytanyl)-sn-glycerol 1-phosphate + 8 A [RHEA:64368]
  CDP-2,3-bis-O-(geranylgeranyl)-sn-glycerol + 8 AH2 => CDP-2,3-bis-O-(phytanyl)-sn-glycerol + 8 A [RHEA:84207]
  archaetidylserine + 8 AH2 => 2,3-bis-O-phytanyl-sn-glycero-3-phospho-L-serine + 8 A [RHEA:84215]
  Cofactors: FAD
  Evidence for the pathway: by sequence model
Member: CDP-archaeol synthase, gene carS (Mevan_1000), UniProt A6UQY1, EC 2.7.7.67
  2,3-bis-O-(geranylgeranyl)-sn-glycerol 1-phosphate + CTP + H(+) = CDP-2,3-bis-O-(geranylgeranyl)-sn-glycerol + diphosphate [RHEA:25690]
  Cofactors: Mg(2+)
  Location: Cell membrane; Multi-pass membrane protein
  Function: Catalyzes the formation of CDP-2,3-bis-(O-geranylgeranyl)-sn-glycerol (CDP-archaeol) from 2,3-bis-(O-geranylgeranyl)-sn-glycerol 1-phosphate (DGGGP) and CTP. This reaction is the third ether-bond-formation step in the biosynthesis of archaeal membrane lipids.
  Evidence for the pathway: by sequence model
Member: Glycerol-1-phosphate dehydrogenase [NAD(P)+], gene egsA (Mevan_1239), UniProt A6URL4, EC 1.1.1.261
  sn-glycerol 1-phosphate + NAD(+) = dihydroxyacetone phosphate + NADH + H(+) [RHEA:21412]
  sn-glycerol 1-phosphate + NADP(+) = dihydroxyacetone phosphate + NADPH + H(+) [RHEA:21416]
  Cofactors: Zn(2+)
  Location: Cytoplasm
  Evidence for the pathway: by sequence model
